Rho GTPase signaling in rheumatic diseases
Rho GTPase signaling in rheumatic diseases. Ruijie Zeng, et al. iScience. 2022 Jan 21;25(1):103620. PMC8718819, F1

Role of Rho GTPases in rheumatoid arthritis and osteoarthritisRho GTPases in the active (GTP-bound) states activate various downstream pathways involved in rheumatoid arthritis and osteoarthritis. For osteoarthritis, Cdc42 increases the expression of TNC and PRG4 in chondrocytes through MRTF-A and YAP/TAZ, which are chondroprotective cartilage. In contrast, Cdc42 activates PAK to induce JAK/STAT3 activation and articular degeneration. Cdc42 and Rac1 activate JNK and further induce MMP-9 expression, which is responsible for collagen degradation. MMP3/13 are also regulated by Rac1 by p38 MAPK and Akt/NF-κB signaling. RhoA/ROCK activation also induces cartilage degradation. COX2 and NOS2 activated by Rac1 lead to inflammation. For rheumatoid arthritis, both Cdc42 and Rac1 enhance angiogenesis and platelet microparticle formation. Cdc42, Rac1, and RhoA upregulate MMP-2/9, F-actin, and FAK expression to increase FLS migration. Rac1 induces PAK and JNK activation to increase the migration of FLSs. Rac1 also promotes the production of TNF-α, IFN-γ, and IL-17 by T cells. Rac1 and RhoA enhance the anti-apoptotic effects of FLSs via the PI3K/Akt pathway. RhoA/ROCK induces NF-κB activation and IL-23 production in macrophages. Purple, orange, and green arrows indicate molecules mediated by Cdc42, Rac1, and RhoA, respectively. Green boxes indicate common pathogenetic pathways shared by rheumatoid arthritis and osteoarthritis. The left panel demonstrates the mechanisms of four major types of Rho GTPase inhibitors. Spatial regulation inhibitors target the posttranslational modifications of Rho GTPases. GEF interaction inhibitors suppress the activation by Rho GEFs. Nucleotide binding inhibitors prevent nucleotide binding. Downstream effector inhibitors suppress the interaction and activation of downstream effectors (Created with biorender.com). COX, cyclooxygenase; ERK, extracellular signal-regulated kinase; FAK, focal adhesion kinase; FLS, fibroblast-like synoviocyte; GEF, guanine nucleotide exchange factors; ICOS, inducible T cell costimulator; IFN, interferon; IL, interleukin; JAK, Janus kinase; JNK, c-Jun N-terminal kinase; MAPK, mitogen-activated protein kinases; MMP, matrix metalloproteinase; MRTF-A, myocardin-related transcription factor-A; NADPH, nicotinamide adenine dinucleotide phosphate; NF-κB, nuclear factor kappa B; NOS, nitric oxide synthase; PAK, p21 activated kinase; PRG, proteoglycan; ROCK, RhoA kinase; ROS, reactive oxygen species; STAT3, signal transducer, and activator of transcription 3; TAZ, PDZ-binding motif; TNC, tenascin C; TNF, tumor necrosis factor; YAP, yes-associated protein.

Candidate Homo sapiens genes, from OCR of the figure and alias matching: RHO, TNC, PRG4, STAT3, PAK1, CDC42, MMP9, MMP13, RAC1, MMP3, MT-CO2, ICOS, NOS2
Candidate Mus musculus genes, from OCR of the figure and alias matching: Rho, Tnc, Prg4, Stat3, Pak1, Cdc42, Mmp9, Mmp13, Rac1, Mmp3, Rhoa, mt-Co2, Icos, Nos2
